CAPILLARY MALFORMATION-ARTERIOVENOUS MALFORMATION (disorder)
Organism: Homo sapiens
Source: DisGeNet, disease

Members (2):
RASA1, STAMBP